Enzyme: PDK1
Organism: Homo sapiens
Modification: phosphorylation
Protein name: [Pyruvate dehydrogenase (acetyl-transferring)] kinase isozyme 1, mitochondrial

Substrates and sites (the sources may list a subunit or partner of the modifying enzyme):
1. ACAP1: Ser554 [PhosphoSite, phosphoELM]
2. ADRB2: Ser346 [HPRD, PhosphoSite, phosphoELM]
3. AHNAK: Ser5782 [HPRD, PhosphoSite, phosphoELM]
4. AKT1: Thr308 [HPRD, KEA, PhosphoSite, RLIMS-P, Sparser, phosphoELM; PMID 11278835, 10226025, 10833263, 11087733, 11445557, 12149249, 12682057, 14500673, 15364915, 15718470, 15743829, 9368760, 9868760, 11825911, 19897009, 24012393]; Ser473 [HPRD, KEA, PhosphoSite, phosphoELM; PMID 11278835, 10226025, 11313365, 11445557, 12149249, 12176337, 14500673, 15899889, 9736715]
5. AKT1S1: Thr266 [HPRD, PhosphoSite, phosphoELM]
6. AKT2: Thr309 [HPRD, KEA, PhosphoSite, phosphoELM; PMID 9512493]; Ser474 [HPRD, PhosphoSite, phosphoELM]
7. AKT3: Ser120 [HPRD, KEA, PhosphoSite, phosphoELM; PMID 9512493]; Thr305 [HPRD, KEA, PhosphoSite, phosphoELM; PMID 9512493]
8. AR: Ser215 [HPRD, PhosphoSite, phosphoELM]; Ser792 [HPRD, PhosphoSite, phosphoELM]
9. ATXN1: Ser775 [HPRD, PhosphoSite, phosphoELM]
10. BAD: Ser99 [HPRD, PhosphoSite, phosphoELM]
11. BRAF: Ser365 [HPRD, PhosphoSite, phosphoELM]; Ser429 [HPRD, PhosphoSite, phosphoELM]
12. BRCA1: Thr509 [HPRD, PhosphoSite, phosphoELM]
13. CASP9: Ser196 [HPRD, PhosphoSite, phosphoELM]
14. CDKN1A: Thr145 [HPRD, PhosphoSite, phosphoELM]; Ser146 [HPRD, PhosphoSite, REACH, phosphoELM; PMID 20100570]
15. CDKN1B: Ser10 [HPRD, PhosphoSite, phosphoELM]; Thr157 [HPRD, PhosphoSite, phosphoELM]
16. CHEK1: Ser280 [HPRD, PhosphoSite, phosphoELM]
17. CHUK: Thr23 [HPRD, PhosphoSite, phosphoELM]
18. EP300: Ser1834 [HPRD, PhosphoSite, phosphoELM]
19. EPAS1: Thr324 [HPRD, PhosphoSite]
20. FANCA: Ser1149 [HPRD, PhosphoSite, phosphoELM]
21. FOXO1: Thr24 [HPRD, PhosphoSite, phosphoELM]; Ser256 [HPRD, PhosphoSite, phosphoELM]; Ser319 [HPRD, PhosphoSite, phosphoELM]; Ser322 [HPRD, PhosphoSite, phosphoELM]; Ser325 [HPRD, PhosphoSite, phosphoELM]
22. FOXO3: Thr32 [HPRD, PhosphoSite, phosphoELM]; Ser253 [HPRD, PhosphoSite, phosphoELM]
23. FOXO4: Ser197 [HPRD, PhosphoSite, phosphoELM]; Ser262 [HPRD, PhosphoSite, phosphoELM]; Thr451 [HPRD, PhosphoSite, phosphoELM]
24. GAB2: Ser159 [HPRD, PhosphoSite, phosphoELM]
25. GATA1: Ser310 [HPRD, PhosphoSite, phosphoELM]
26. GSK3A: Ser21 [HPRD, PhosphoSite, phosphoELM]
27. HTT: Ser419 [HPRD, PhosphoSite, phosphoELM]
28. IRAK1: Thr100 [HPRD, PhosphoSite, phosphoELM]
29. ITGB3: Thr777 [KEA, PhosphoSite, phosphoELM; PMID 10896934]; Thr779 [HPRD, KEA, PhosphoSite, SIGNOR, phosphoELM; PMID 10896934, 18578522]
30. MAP2K1: Ser222 [HPRD, KEA, PhosphoSite, phosphoELM; PMID 15175348, 15466476, 17192257, 7624324, 8039496, 8131746]
31. MAP2K2: Ser226 [HPRD, KEA, PhosphoSite, phosphoELM; PMID 15175348, 15466476, 17192257]
32. MAP2K4: Ser80 [HPRD, PhosphoSite, phosphoELM]
33. MAP3K11: Ser674 [HPRD, PhosphoSite, phosphoELM]
34. MAP3K5: Ser83 [HPRD, PhosphoSite, phosphoELM]; Thr838 [HPRD, KEA, PhosphoSite, phosphoELM; PMID 11920685, 15755722]; Ser966 [HPRD, PhosphoSite, phosphoELM]
35. MAP3K8: Ser400 [HPRD, PhosphoSite, phosphoELM]
36. MAP4K1: Ser171 [KEA; PMID 15743830]
37. MDM2: Ser172 [HPRD, PhosphoSite, phosphoELM]; Ser192 [HPRD, PhosphoSite, phosphoELM]; Ser194 [PhosphoSite, phosphoELM]
38. MST1R: Ser1394 [PhosphoSite, phosphoELM]
39. MTOR: Thr2446 [HPRD, PhosphoSite, phosphoELM]; Ser2448 [HPRD, PhosphoSite, phosphoELM]
40. NCF1: Ser304 [PhosphoSite, phosphoELM]; Ser328 [PhosphoSite, phosphoELM]
41. NOS3: Ser615 [PhosphoSite, phosphoELM]; Ser1177 [HPRD, PhosphoSite, phosphoELM]; Ser1179 [PhosphoSite, phosphoELM]
42. NR4A1: Ser364 [HPRD, PhosphoSite, phosphoELM]
43. NUAK1: Ser600 [PhosphoSite, phosphoELM]
44. PAK1: Thr423 [HPRD, KEA, PhosphoSite, phosphoELM; PMID 10995762, 11134074]
45. PDCD4: Ser67 [PhosphoSite, phosphoELM]; Ser457 [HPRD, PhosphoSite, phosphoELM]
46. PDHA1: Ser232 [HPRD, KEA, PhosphoSite, SIGNOR; PMID 15302935, 18088087, 18212344, 18691976, 18767875, 19415658, 20058876, 20068231, 20166139, 11486000, 12676647, 17081983, 82003483, 11485553, 7782287]; Ser270 [HPRD, PhosphoSite, phosphoELM]; Ser293 [HPRD, KEA, PhosphoSite, SIGNOR, phosphoELM; PMID 11485553, 11486000, 12676647, 18212344, 18691976, 18767875, 19415658, 20166139, 15302935, 16436377, 17081983, 17474719, 7273851, 82003483]; Ser300 [HPRD, KEA, PhosphoSite, SIGNOR, phosphoELM; PMID 11485553, 11486000, 12676647, 18212344, 18691976, 19415658, 20166139, 15302935, 16436377, 17081983, 7273851, 82003483]; Ser331 [HPRD, PhosphoSite, phosphoELM]; Ser338 [HPRD, PhosphoSite, phosphoELM]
47. PDHA2: Ser230 [PhosphoSite]; Ser291 [HPRD, PhosphoSite, SIGNOR, phosphoELM; PMID 16436377]; Ser298 [HPRD, PhosphoSite, phosphoELM]
48. PDK1: Ser25 [HPRD, KEA, phosphoELM; PMID 12177059, 10455013]; Ser393 [HPRD, KEA, phosphoELM; PMID 12177059]; Ser396 [HPRD, KEA, phosphoELM; PMID 12177059, 10455013]
49. PDPK1: Ser25 [HPRD, KEA, PhosphoSite, phosphoELM; PMID 10455013]; Thr33 [HPRD, PhosphoSite]; Ser241 [HPRD, KEA, PhosphoSite, phosphoELM; PMID 10455013, 12177059, 15302935]; Ser393 [HPRD, KEA, PhosphoSite, phosphoELM; PMID 10455013]; Ser396 [HPRD, KEA, PhosphoSite, phosphoELM; PMID 10455013]; Ser410 [HPRD, KEA, PhosphoSite, phosphoELM; PMID 10455013]; Thr513 [HPRD, KEA, PhosphoSite, phosphoELM; PMID 16780920]
50. PEA15: Ser116 [HPRD, PhosphoSite, phosphoELM]
51. PFKFB2: Ser466 [HPRD, PhosphoSite, phosphoELM]; Ser483 [HPRD, PhosphoSite, phosphoELM]
52. PIKFYVE: Ser307 [HPRD, PhosphoSite, phosphoELM]
53. PKN1: Thr774 [KEA; PMID 10753910, 10792047]; Thr780 [HPRD, PhosphoSite, phosphoELM]
54. PKN2: Thr816 [HPRD, KEA, PhosphoSite, SIGNOR, phosphoELM; PMID 10753910, 18669648, 10764742, 15302935]; Thr951 [HPRD, KEA; PMID 10753910]
55. PRKACA: Thr198 [KEA; PMID 12372837, 8395513, 9707564]
56. PRKAR2B: Ser114 [HPRD, PhosphoSite, phosphoELM]
57. PRKCA: Thr497 [KEA; PMID 18691976]
58. PRKCD: Thr507 [HPRD, KEA, PhosphoSite, Sparser, phosphoELM; PMID 15302935, 18669648, 9748166, 15080886]
59. PRKCE: Thr566 [HPRD, KEA, PhosphoSite, phosphoELM; PMID 11062054, 11964154, 12640464]
60. PRKCG: Thr514 [KEA; PMID 18669648]
61. PRKCH: Thr513 [KEA; PMID 18669648]
62. PRKCZ: Thr410 [HPRD, KEA, PhosphoSite, RLIMS-P, phosphoELM; PMID 10075713, 11222751, 18691976, 9748166, 9768361]
63. PTPN1: Ser50 [HPRD, PhosphoSite, phosphoELM]
64. RAF1: Ser259 [HPRD, PhosphoSite, phosphoELM]
65. RPS6KA1: Ser221 [KEA, REACH, Sparser; PMID 10480933, 17192257, 7642538, 16458888]; Ser230 [HPRD, PhosphoSite, phosphoELM]
66. RPS6KA3: Ser227 [KEA; PMID 10980595]; Thr577 [KEA; PMID 10480933]
67. RPS6KB1: Thr252 [HPRD, KEA, PhosphoSite, phosphoELM; PMID 11914378, 9445476]; Thr390 [HPRD, KEA, PhosphoSite, phosphoELM; PMID 11279232, 18669648, 20068231, 11914378, 12370290, 14560963, 9271440, 9465032]; Thr412 [HPRD, KEA, PhosphoSite, phosphoELM; PMID 11914378, 15388791, 15718470, 15809305, 16099428]; Ser427 [HPRD, KEA, PhosphoSite, phosphoELM; PMID 9271440]
68. RPS6KB2: Thr228 [HPRD, PhosphoSite]; Ser370 [HPRD]; Thr388 [HPRD, phosphoELM]
69. S1PR1: Thr236 [HPRD, PhosphoSite, phosphoELM]
70. SGK1: Thr256 [KEA, RLIMS-P; PMID 10191262, 19025518]; Thr351 [HPRD, PhosphoSite, phosphoELM]; Ser422 [KEA; PMID 10191262, 12023960]; Ser517 [HPRD, PhosphoSite, phosphoELM]
71. SGK2: Thr253 [HPRD, KEA, PhosphoSite, phosphoELM; PMID 10548550]; Ser416 [HPRD]
72. SGK3: Thr320 [HPRD, KEA, PhosphoSite, phosphoELM; PMID 10548550]; Ser486 [HPRD, PhosphoSite, phosphoELM]
73. TBC1D4: Thr642 [PhosphoSite, phosphoELM]
74. TERT: Ser227 [HPRD, PhosphoSite, phosphoELM]; Ser824 [HPRD, PhosphoSite, phosphoELM]
75. TSC2: Ser939 [HPRD, PhosphoSite, phosphoELM]; Thr1462 [HPRD, PhosphoSite, phosphoELM]
76. TSSK3: Thr168 [KEA, RLIMS-P; PMID 16336268]
77. WNK1: Thr60 [HPRD, PhosphoSite, phosphoELM]
78. XIAP: Ser87 [HPRD, PhosphoSite, phosphoELM]
79. YAP1: Ser127 [HPRD, PhosphoSite, phosphoELM]
80. YWHAZ: Ser58 [HPRD, PhosphoSite, phosphoELM]